AZ 505
organism not stated, Comparative Toxicogenomics Database, MeSH C568821

AZ 505 binds to protein:
- SMYD2 (PMID 27075367)
